Biotransformation rule bt0241: tertiary Aliphatic -> tertiary Alcohol (EAWAG-BBD)

Aerobic Likelihood: Neutral
EAWAG-BBD Reaction(s):
- Adamantanone (O=C1C2CC3CC(C2)CC1C3) + NADH + H+ + O2 => 5-Hydroxyadamantan-2-one (OC12CC3CC(C1)C(=O)C(C3)C2) + NAD+ + H2O; catalysed by camphor 5-monooxygenase (EC 1.14.15.1); reference: Selifonov SA. Biochem Biophys Res Commun (1992) 186(3): 1429-36.
- Didemethylisoproturon (CC(C)c1ccc(NC(N)=O)cc1) + O2 + 2H+ + 2e- => 4'-(2-Hydroxyisopropyl)phenylurea (CC(C)(O)c1ccc(NC(N)=O)cc1) + H2O; catalysed by didemethylisoproturon dehydrogenase (EC 1.14.-.-); reference: Perrin-Ganier C, Schiavon F, Morel JL, Schiavon M. Chemosphere (2001) 44(4): 887-92.
- 4-Isopropylaniline (CC(C)c1ccc(N)cc1) + O2 + 2H+ + 2e- => 4'-(2-Hydroxyisopropyl)phenylaniline (CC(C)(O)c1ccc(N)cc1) + H2O; catalysed by 4-isopropylaniline dehydrogenase (EC 1.14.-.-); reference: Perrin-Ganier C, Schiavon F, Morel JL, Schiavon M. Chemosphere (2001) 44(4): 887-92.
- Monodemethylisoproturon (CNC(=O)Nc1ccc(cc1)C(C)C) + O2 + 2H+ + 2e- => Hydroxymonodemethylisoproturon (CNC(=O)Nc1ccc(cc1)C(C)(C)O) + H2O; catalysed by monodemethylisoproturon dehydrogenase (EC 1.14.-.-); reference: Perrin-Ganier C, Schiavon F, Morel JL, Schiavon M. Chemosphere (2001) 44(4): 887-92.
- 4-Oxahomoadamantan-5-one (O=C1OC2CC3CC(C2)CC1C3) + NADH + H+ + O2 => 1-Hydroxy-4-oxahomoadamantan-5-one (OC12CC3CC(C1)OC(=O)C(C3)C2) + NAD+ + H2O; catalysed by camphor 5-monooxygenase (EC 1.14.15.1); reference: Selifonov SA. Biochem Biophys Res Commun (1992) 186(3): 1429-36.
Enzymes whose known reactions match this rule in silico (enviLink): 4-isopropylaniline dehydrogenase (EC 1.14.-.-);  (EC 1.14.13.-); erythromycin 12-hydroxylase (EC 1.14.13.154); (-)-menthol monooxygenase (EC 1.14.13.46); unspecific monooxygenase (EC 1.14.14.1); 4-AD 9alpha-hydroxylase (EC 1.14.15.-); camphor 5-monooxygenase (EC 1.14.15.1).